Curated chemical-gene interactions, Comparative Toxicogenomics Database
Organism: Electrophorus electricus

The compound results in decreased activity of protein:
- ACHE (PMID 30431690)

Compound: Chalcone (MeSH D002599)
